Pathway figure: Vitamin D metabolism
Paper: Vitamin D in Autoimmunity: Molecular Mechanisms and Therapeutic Potential. Wendy Dankers, et al. Front Immunol. 2016;7:697. PMC5247472, Figure 1
Candidate Homo sapiens genes, from OCR of the figure and alias matching: CYP24A1, CYP27B1, CYP2R1, DBP, PTH, FGF23

Caption: Vitamin D metabolism. The metabolic pathway of vitamin D. Red arrows indicate inhibition, and green arrows indicate induction.
